EC 3.1.3.43: [pyruvate dehydrogenase (acetyl-transferring)]-phosphatase (BRENDA) (part 1 of 2)
BRENDA pathways: degradation of aromatic, nitrogen containing compounds
KEGG pathways: Aminobenzoate degradation; Microbial metabolism in diverse environments

Rahmatullah, M.; Roche, T.E. Component requirements for NADH inhibition and spermine stimulation of pyruvate dehydrogenase phosphatase activity (1988), J. Biol. Chem., 263, 8106-8110.
Organisms: Bos taurus
Natural substrates and products: [pyruvate dehydrogenase (lipoamide)]-phosphate + H2O -> ?
Substrates and products: [pyruvate dehydrogenase (lipoamide)]-phosphate + H2O => [pyruvate dehydrogenase (lipoamide)] + phosphate
Metals and ions: Ca2+
Activators (+): spermine
Inhibitors (-): arsenite (together with NADH); dihydrolipoamide; NADH
Source tissue: heart; kidney

Reed, L.J.; Yeaman, S.J. Pyruvate dehydrogenase (1987), The Enzymes, 3rd Ed. (Boyer, P. D. , ed. ), 18, 77-95.
Organisms: Bos taurus, Neurospora crassa
Protein: overview [Bos taurus]
Natural substrates and products: [pyruvate dehydrogenase (lipoamide)]-phosphate + H2O -> ? [Bos taurus, Neurospora crassa]
Substrates and products: [pyruvate dehydrogenase (lipoamide)]-phosphate + H2O => [pyruvate dehydrogenase (lipoamide)] + phosphate [Bos taurus, Neurospora crassa]
Metals and ions: Ca2+ [Bos taurus]; Mg2+ (Km: 2 mM) [Bos taurus]; Mn2+ [Bos taurus]; Mn2+ (Km: 0.5 mM) [Neurospora crassa]
Activators (+): NAD+ (reverses NADH inhibition) [Bos taurus]; putrescine [Bos taurus]; spermidine [Bos taurus]; spermine (in presence of Mg2+ and Ca2+) [Bos taurus]
Inhibitors (-): KCl [Bos taurus]; NADH [Bos taurus]; p-nitrophenylphosphate [Bos taurus]
KM: 0.0029 mM for [Pyruvate dehydrogenase (lipoamide)]-phosphate (with Ca2+) [Bos taurus]
Localisation: mitochondrion [Bos taurus]
Source tissue: heart [Bos taurus]; kidney [Bos taurus]
Subunits: dimer (1 * 97000 + 1 * 50000, SDS-PAGE, heterodimer) [Bos taurus]
Molecular weight: 50000 Da (1 * 97000 + 1 * 50000, SDS-PAGE, heterodimer) [Bos taurus]; 97000 Da (1 * 97000 + 1 * 50000, SDS-PAGE, heterodimer) [Bos taurus]; 150000 Da (sedimentation equilibrium and gel filtration) [Bos taurus]

Miernyk, J.A.; Randall, D.D. Some properties of pea mitochondrial phospho-pyruvate dehydrogenase-phosphatase (1987), Plant Physiol., 83, 311-315.
Organisms: Pisum sativum
Protein: pea
Natural substrates and products: [pyruvate dehydrogenase (lipoamide)]-phosphate + H2O -> ?
Substrates and products: [pyruvate dehydrogenase (lipoamide)]-phosphate + H2O => [pyruvate dehydrogenase (lipoamide)] + phosphate
Metals and ions: Co2+ (Km: 1.4 mM); Mg2+ (Km: 3.8 mM); Mn2+
Activators (+): EGTA
Inhibitors (-): Ca2+ (antagonizes activation by Mg2+); Calmodulin; F-; phosphate
Localisation: mitochondrion

Thomas, A.P.; Diggle, T.A.; Denton, R.M. Sensitivity of pyruvate dehydrogenase phosphate phosphatase to magnesium ions. Similar effects of spermine and insulin (1986), Biochem. J., 238, 83-91.
Organisms: Rattus norvegicus, Sus scrofa
Natural substrates and products: [pyruvate dehydrogenase (lipoamide)]-phosphate + H2O -> ? [Rattus norvegicus, Sus scrofa]
Substrates and products: [pyruvate dehydrogenase (lipoamide)]-phosphate + H2O => [pyruvate dehydrogenase (lipoamide)] + phosphate [Rattus norvegicus, Sus scrofa]
Metals and ions: Ca2+ [Rattus norvegicus, Sus scrofa]; Mg2+ [Sus scrofa]; Mg2+ (insulin increases sensivity to Mg2+ of pyruvate dehydrogenase phosphatase) [Rattus norvegicus]
Activators (+): Insulin (sensivity to Mg2+ increases) [Rattus norvegicus]; spermine [Rattus norvegicus, Sus scrofa]
Localisation: mitochondrion [Rattus norvegicus, Sus scrofa]
Source tissue: adipose [Rattus norvegicus]; epididymis [Rattus norvegicus]; heart [Rattus norvegicus, Sus scrofa]

Reed, L.J.; Damuni, Z.; Merryfield, M.L. Regulation of mammalian pyruvate and branched-chain alpha-keto acid dehydrogenase complexes by phosphorylation-dephosphorylation (1985), Curr. Top. Cell. Regul., 27, 41-49.
Organisms: Bos taurus
Protein: overview
Natural substrates and products: [pyruvate dehydrogenase (lipoamide)]-phosphate + H2O -> ?
Substrates and products: [pyruvate dehydrogenase (lipoamide)]-phosphate + H2O => [pyruvate dehydrogenase (lipoamide)] + phosphate
Metals and ions: Ca2+ (stimulates in presence of Mg2+); Mg2+ (Km: 2 mM); Mn2+
Activators (+): NAD+ (reverses NADH inhibition); protamine
Inhibitors (-): KCl; NADH; p-nitrophenylphosphate
KM: 0.0029 mM for [Pyruvate dehydrogenase (lipoamide)]-phosphate (with Ca2+)
Localisation: mitochondrion
Source tissue: heart; kidney
Molecular weight: 150000 Da

Beatty, S.M.; Hamilton, G.A. Inhibition of pyruvate dehydrogenase and pyruvate dehydrogenase phosphate phosphatase by glyoxylate (1985), Bioorg. Chem., 13, 14-23.
Organisms: Rattus norvegicus
Natural substrates and products: [pyruvate dehydrogenase (lipoamide)]-phosphate + H2O -> ?
Substrates and products: [pyruvate dehydrogenase (lipoamide)]-phosphate + H2O => [pyruvate dehydrogenase (lipoamide)] + phosphate
Metals and ions: Ca2+; Mg2+
Activators (+): cysteine (reverses glyoxylate inhibition)
Inhibitors (-): glyoxylate (at concentrations greater than 0.05 mM)
Source tissue: adipose; epididymis

Damuni, Z.; Humphreys, J.S.; Reed, L.J. Stimulation of pyruvate dehydrogenase phosphatase activity by polyamines (1984), Biochem. Biophys. Res. Commun., 124, 95-99.
Organisms: Bos taurus
Natural substrates and products: [pyruvate dehydrogenase (lipoamide)]-phosphate + H2O -> ?
Substrates and products: [pyruvate dehydrogenase (lipoamide)]-phosphate + H2O => [pyruvate dehydrogenase (lipoamide)] + phosphate
Metals and ions: Ca2+ (stimulates in presence of Mg2+); Mg2+ (required); Mn2+ (required)
Activators (+): putrescine (in presence of Mg2+ and Ca2+); spermidine (in presence of Mg2+ and Ca2+); spermine (in presence of Mg2+ and Ca2+)
Localisation: mitochondrion
Source tissue: heart; kidney

Pettit, F.H.; Teague, W.M.; Reed, L.J. Pyruvate dehydrogenase phosphatase from bovine heart (1982), Methods Enzymol., 90, 402-407.
Organisms: Bos taurus
Natural substrates and products: [pyruvate dehydrogenase (lipoamide)]-phosphate + H2O -> ?
Substrates and products: [pyruvate dehydrogenase (lipoamide)]-phosphate + H2O => [pyruvate dehydrogenase (lipoamide)] + phosphate
Metals and ions: Ca2+; Mg2+ (Km: 2 mM); Mn2+
Inhibitors (-): F-; NADH; phosphate
KM: 0.058 mM for [Pyruvate dehydrogenase (lipoamide)]-phosphate
Source tissue: heart; kidney
Subunits: dimer (1 * 97000 + 1 * 50000, SDS-PAGE, heterodimer)
Molecular weight: 50000 Da (1 * 97000 + 1 * 50000, SDS-PAGE, heterodimer); 97000 Da (1 * 97000 + 1 * 50000, SDS-PAGE, heterodimer); 150000 Da (sedimentation equilibrium and gel filtration)
Purification: assay method

Teague, W.M.; Pettit, F.H.; Wu, T.L.; Silberman, S.R.; Reed, L.J. Purification and properties of pyruvate dehydrogenase phosphatase from bovine heart and kidney (1982), Biochemistry, 21, 5585-5592.
Organisms: Bos taurus
Natural substrates and products: [pyruvate dehydrogenase (lipoamide)]-phosphate + H2O -> ?
Substrates and products: [pyruvate dehydrogenase (lipoamide)]-phosphate + H2O => [pyruvate dehydrogenase (lipoamide)] + phosphate
Metals and ions: Ca2+; Mg2+
Inhibitors (-): KCl
Localisation: mitochondrion
Source tissue: heart; kidney
Subunits: dimer (1 * 97000 + 1 * 50000, SDS-PAGE, heterodimer)
Molecular weight: 50000 Da (1 * 97000 + 1 * 50000, SDS-PAGE, heterodimer); 97000 Da (1 * 97000 + 1 * 50000, SDS-PAGE, heterodimer); 150000 Da (sedimentation equilibrium and gel filtration)
Storage: -20°C for 1 month
Purification: assay method

Pratt, M.L.; Maher, J.F.; Roche, T.E. Purification of bovine kidney and heart pyruvate dehydrogenase phosphatase on Sepharose derivatized with the pyruvate dehydrogenase complex (1982), Eur. J. Biochem., 125, 349-355.
Organisms: Bos taurus
Natural substrates and products: [pyruvate dehydrogenase (lipoamide)]-phosphate + H2O -> ?
Substrates and products: [pyruvate dehydrogenase (lipoamide)]-phosphate + H2O => [pyruvate dehydrogenase (lipoamide)] + phosphate
Metals and ions: Ca2+; Mg2+
Localisation: mitochondrion
Source tissue: heart; kidney
Subunits: dimer (1 * 89000 + 1 * 49000, gel electrophoresis, heterodimer)
Molecular weight: 49000 Da (1 * 89000 + 1 * 49000, gel electrophoresis, heterodimer); 89000 Da (1 * 89000 + 1 * 49000, gel electrophoresis, heterodimer); 140000 Da (gel filtration)
Storage: -70°C, 400 mM KCl for 2 months no loss of activity
Purification: assay method

Kerbey, A.L.; Randle, P.J. Role of multi-site phosphorylation in regulation of pig heart pyruvate dehydrogenase phosphatase (1979), FEBS Lett., 108, 485-488.
Organisms: Bos taurus, Sus scrofa
Natural substrates and products: [pyruvate dehydrogenase (lipoamide)]-phosphate + H2O -> ? [Sus scrofa, Bos taurus]
Substrates and products: [pyruvate dehydrogenase (lipoamide)]-phosphate + H2O => [pyruvate dehydrogenase (lipoamide)] + phosphate [Sus scrofa, Bos taurus]
Metals and ions: Ca2+ (Km: 0.0438 mM, fully phosphorylated pyruvate dehydrogenase complex, Km: 0.0156 mM partially phosphorylated) [Bos taurus]; Ca2+ (Km: 0.116 mM, fully phosphorylated pyruvate dehydrogenase complex, Km: 0.0266 mM, partially phosphorylated) [Sus scrofa]; Mg2+ [Sus scrofa]; Mg2+ (Km: 0.59 mM, partially and fully phosphorylated pyruvate dehydrogenase complex) [Bos taurus]
Localisation: mitochondrion [Sus scrofa, Bos taurus]
Source tissue: heart [Sus scrofa, Bos taurus]

Roche, T.E.; Cate, R.L. Purification of porcine liver pyruvate dehydrogenase complex and characterization of its catalytic and regulatory properties (1977), Arch. Biochem. Biophys., 183, 664-677.
Organisms: Sus scrofa
Natural substrates and products: [pyruvate dehydrogenase (lipoamide)]-phosphate + H2O -> ?
Substrates and products: [pyruvate dehydrogenase (lipoamide)]-phosphate + H2O => [pyruvate dehydrogenase (lipoamide)] + phosphate
Metals and ions: Ca2+ (Km: 0.001-0.003 mM); Ca2+ (overcomes EGTA inhibition); KCl; Mg2+ (Km: 4.2 mM); Mn2+ (Km: 1 mM)
Inhibitors (-): EGTA (with Mg2+ as cofactor); NADH (0.5 mM with 10 mM Mg2+ and 0.1 mM Ca2+)
Localisation: mitochondrion
Source tissue: liver
Stability: rabbit serum stabilizes
Purification: partially

Severson, D.L.; Denton, R.M.; Pask, H.T.; Randle, P.J. Calcium and magnesium ions as effectors of adipose-tissue pyruvate dehydrogenase phosphate phosphatase (1974), Biochem. J., 140, 225-237.
Organisms: Rattus norvegicus, Sus scrofa
Natural substrates and products: [pyruvate dehydrogenase (lipoamide)]-phosphate + H2O -> ? [Rattus norvegicus, Sus scrofa]
Substrates and products: [pyruvate dehydrogenase (lipoamide)]-phosphate + H2O => [pyruvate dehydrogenase (lipoamide)] + phosphate [Rattus norvegicus, Sus scrofa]
Metals and ions: Ca2+ [Sus scrofa]; Ca2+ (Km: 0.001) [Rattus norvegicus]; Mg2+ [Sus scrofa]; Mg2+ (Km: 0.52 mM) [Rattus norvegicus]; Sr2+ [Rattus norvegicus]
Inhibitors (-): A23187 [Rattus norvegicus]; Ni2+ [Rattus norvegicus]; ruthenium red [Rattus norvegicus]
KM: 0.003 mM for [Pyruvate dehydrogenase (lipoamide)]-phosphate (with Ca2+ and Mg2+) [Rattus norvegicus]
Localisation: mitochondrion [Rattus norvegicus, Sus scrofa]
Source tissue: adipose [Rattus norvegicus]; epididymis [Rattus norvegicus]; heart [Rattus norvegicus, Sus scrofa]
Purification: partially [Sus scrofa]

Linn, T.C.; Pelley, J.W.; Pettit, F.H.; Hucho, F.; Randall, D.D.; Reed, L.J. alpha-Keto acid dehydrogenase complexes. XV. Purification and properties of the component enzymes of the pyruvate dehydrogenase complexes from bovine kidney and heart (1972), Arch. Biochem. Biophys., 148, 327-342.
Organisms: Bos taurus
Natural substrates and products: [pyruvate dehydrogenase (lipoamide)]-phosphate + H2O -> ?
Substrates and products: [pyruvate dehydrogenase (lipoamide)]-phosphate + H2O => [pyruvate dehydrogenase (lipoamide)] + phosphate
Metals and ions: Mg2+
Localisation: mitochondrion
Source tissue: heart; kidney
Molecular weight: 100000 Da (gel filtration)
Crystal structure: needle like
Purification: 400-1000fold

Siess, E.A.; Wieland, O.H. Purification and characterization of pyruvate-dehydrogenase phosphatase from pig-heart muscle (1972), Eur. J. Biochem., 26, 96-105.
Organisms: Sus scrofa
Natural substrates and products: [pyruvate dehydrogenase (lipoamide)]-phosphate + H2O -> ?
Substrates and products: [pyruvate dehydrogenase (lipoamide)]-phosphate + H2O => [pyruvate dehydrogenase (lipoamide)] + phosphate
Metals and ions: Ca2+ (overcomes EGTA inhibition); Mg2+; Mn2+
Inhibitors (-): EGTA; F- (50% inhibition at 0.6 mM in the presence of Mg2+); KCl (inhibits reactivation); N-ethylmaleimide (slight inhibition); NaCl (inhibits reactivation)
KM: 0.0076 mM for [Pyruvate dehydrogenase (lipoamide)]-phosphate
Localisation: mitochondrion
Source tissue: heart; muscle
Molecular weight: 92000-95000 Da (gel electrophoresis, SDS-PAGE)
pH optimum: 7
Thermal stability: 2-4 °C (40% loss of activity within 8 days, 80% within 19 days)
Storage: -35°C, 4 weeks

McCormack, J.G.; Bromidge, E.S.; Dawes, N.J. Characterization of the effects of Ca2+ on the intramitochondrial Ca2+-sensitive dehydrogenases within intact rat-kidney mitochondria (1988), Biochim. Biophys. Acta, 934, 282-292.
Organisms: Rattus norvegicus
Natural substrates and products: [pyruvate dehydrogenase (lipoamide)]-phosphate + H2O -> ?
Substrates and products: [pyruvate dehydrogenase (lipoamide)]-phosphate + H2O => [pyruvate dehydrogenase (lipoamide)] + phosphate
Metals and ions: Ca2+; KCl; Sr2+
Inhibitors (-): ruthenium red
Localisation: mitochondrion
Source tissue: kidney

Holness, M.J.; Sugden, M.C. Is there a role for pyruvate dehydrogenase-phosphatase in the re-activation of hepatic pyruvate dehydrogenase complex after re-feeding? (1988), Biochem. Soc. Trans., 16, 773-774.
Organisms: Rattus norvegicus
Natural substrates and products: [pyruvate dehydrogenase (lipoamide)]-phosphate + H2O -> ?
Substrates and products: [pyruvate dehydrogenase (lipoamide)]-phosphate + H2O => [pyruvate dehydrogenase (lipoamide)] + phosphate
Activators (+): 2-tetradecylglycidate (together with insulin); Dichloroacetate (together with insulin); Insulin (with starved rats pretreated with dichloroacetate or 2-tetradecylglycidate)
Source tissue: liver

Larner, J.; Huang, L.C.; Schwartz, C.F.W.; Oswald, A.S.; Shen, T.Y.; Kinter, M.; Tang, G.; Zeller, K. Rat liver insulin mediator which stimulates pyruvate dehydrogenase phosphatase contains galactosamine and D-chiroinositol (1988), Biochem. Biophys. Res. Commun., 151, 1416-1426.
Organisms: Rattus norvegicus
Natural substrates and products: [pyruvate dehydrogenase (lipoamide)]-phosphate + H2O -> ?
Substrates and products: [pyruvate dehydrogenase (lipoamide)]-phosphate + H2O => [pyruvate dehydrogenase (lipoamide)] + phosphate
Activators (+): Insulin
Source tissue: liver

Midgley, P.J.W.; Rutter, G.A.; Thomas, A.P.; Denton, R.M. The control of pyruvate dehydrogenase phosphate phosphatase by Ca2+ and Mg2+ ions (1987), Biochem. Soc. Trans., 15, 835-836.
Organisms: Rattus norvegicus
Natural substrates and products: [pyruvate dehydrogenase (lipoamide)]-phosphate + H2O -> ?
Substrates and products: [pyruvate dehydrogenase (lipoamide)]-phosphate + H2O => [pyruvate dehydrogenase (lipoamide)] + phosphate
Metals and ions: Ca2+; Mg2+
Localisation: mitochondrion
Source tissue: adipose; epididymis; heart

Midgley P.J.W.; Rutter, G.A.; Thomas, A.P.; Denton, R.M. Effects of Ca2+ and Mg2+ on the activity of pyruvate dehydrogenase phosphate phosphatase within toluene-permeabilized mitochondria (1987), Biochem. J., 241, 371-377.
Organisms: Rattus norvegicus
Natural substrates and products: [pyruvate dehydrogenase (lipoamide)]-phosphate + H2O -> ?
Substrates and products: [pyruvate dehydrogenase (lipoamide)]-phosphate + H2O => [pyruvate dehydrogenase (lipoamide)] + phosphate
Metals and ions: Ca2+ (within toluene-permeabilized mitochondria); Mg2+ (within toluene-permeabilized mitochondria)
Localisation: mitochondrion
Source tissue: adipose; epididymis

Holness, M.J.; Sugden, M.C. Regulation of renal and hepatic pyruvate dehydrogenase complex on carbohydrate re-feeding after starvation (1987), Biochem. J., 241, 421-425.
Organisms: Rattus norvegicus
Natural substrates and products: [pyruvate dehydrogenase (lipoamide)]-phosphate + H2O -> ?
Substrates and products: [pyruvate dehydrogenase (lipoamide)]-phosphate + H2O => [pyruvate dehydrogenase (lipoamide)] + phosphate
Activators (+): Insulin
Source tissue: kidney; liver

Uhlinger, D.J.; Yang, C.Y.; Reed, L.J. Phosphorylation-dephosphorylation of pyruvate dehydrogenase from bakersyeast (1986), Biochemistry, 25, 5673-5677.
Organisms: Bos taurus
Protein: reactivation of the pyruvate dehydrogenase complex from Saccharomyces cerevisiae
Natural substrates and products: [pyruvate dehydrogenase (lipoamide)]-phosphate + H2O -> ?
Substrates and products: [pyruvate dehydrogenase (lipoamide)]-phosphate + H2O => [pyruvate dehydrogenase (lipoamide)] + phosphate
Specific activity: 2.3 µmol/min/mg
Localisation: mitochondrion
Source tissue: heart

Mullinax, T.R.; Stepp, L.R.; Brown, J.R.; Reed, L.J. Synthetic peptide substrates for mammalian pyruvate dehydrogenase kinase and pyruvate dehydrogenase phosphatase (1985), Arch. Biochem. Biophys., 243, 655-659.
Organisms: Bos taurus
Natural substrates and products: [pyruvate dehydrogenase (lipoamide)]-phosphate + H2O -> ?
Substrates and products: [Asp8]tetradecapeptide + H2O -> ?; [pyruvate dehydrogenase (lipoamide)]-phosphate + H2O => [pyruvate dehydrogenase (lipoamide)] + phosphate

Kerbey, A.L.; Randle, P.J.; Kearns, A. Dephosphorylation of pig heart pyruvate dehydrogenase phosphate complexes by pig heart pyruvate dehydrogenase phosphate phosphatase (1981), Biochem. J., 195, 51-59.
Organisms: Sus scrofa
Natural substrates and products: [pyruvate dehydrogenase (lipoamide)]-phosphate + H2O -> ?
Substrates and products: [pyruvate dehydrogenase (lipoamide)]-phosphate + H2O => [pyruvate dehydrogenase (lipoamide)] + phosphate
Source tissue: heart

Baxter, M.A.; Coore, H.G. Specificity of lactating rat mammary-gland pyruvate dehydrogenase phosphate phosphatase for the phosphorylated residues of the alpha-subunit (1979), Biochem. Soc. Trans., 7, 949-950.
Organisms: Rattus norvegicus, Sus scrofa
Natural substrates and products: [pyruvate dehydrogenase (lipoamide)]-phosphate + H2O -> ? [Rattus norvegicus, Sus scrofa]
Substrates and products: [pyruvate dehydrogenase (lipoamide)]-phosphate + H2O => [pyruvate dehydrogenase (lipoamide)] + phosphate [Rattus norvegicus, Sus scrofa]
Localisation: mitochondrion [Rattus norvegicus, Sus scrofa]
Source tissue: heart [Rattus norvegicus, Sus scrofa]; mammary gland (lactating) [Rattus norvegicus]

Davis, P.F.; Pettit, F.H.; Reed, L.J. Peptides derived from pyruvate dehydrogenase as substrates for pyruvate dehydrogenase kinase and phosphatase (1977), Biochem. Biophys. Res. Commun., 75, 541-549.
Organisms: Bos taurus
Natural substrates and products: [pyruvate dehydrogenase (lipoamide)]-phosphate + H2O -> ?
Substrates and products: peptide T-1 -> ? (phosphopeptide produced by tryptic digestion of phosphorylated pyruvate dehydrogenase); peptide T-2 -> ?; peptide T-3 -> ?; [pyruvate dehydrogenase (lipoamide)]-phosphate + H2O => [pyruvate dehydrogenase (lipoamide)] + phosphate
Metals and ions: Mg2+
KM: 0.053 mM for [Pyruvate dehydrogenase (lipoamide)]-phosphate; 0.106 mM for peptide T-3; 0.22 mM for peptide T-2; 0.625 mM for peptide T-1 (phosphopeptide produced by tryptic digestion of phosphorylated pyruvate dehydrogenase)
Source tissue: kidney

Siess, E.A.; Wieland, O.H. Cellular distribution of pyruvate dehydrogenase phophatase. Activity in normal, hyperinsulinized and diabetic rats (1976), FEBS Lett., 65, 163-168.
Organisms: Rattus norvegicus
Natural substrates and products: [pyruvate dehydrogenase (lipoamide)]-phosphate + H2O -> ?
Substrates and products: [pyruvate dehydrogenase (lipoamide)]-phosphate + H2O => [pyruvate dehydrogenase (lipoamide)] + phosphate
Localisation: cytosol; mitochondrion
Source tissue: adipose; brain; epididymis; heart; kidney; liver; muscle

Stansbie, D.; Denton, R.M.; Bridges, B.J.; Pask, H.T.; Randle, P.J. Regulation of pyruvate dehydrogenase and pyruvate dehydrogenase phosphate phosphatase activity in rat epididymal fat-pads (1976), Biochem. J., 154, 225-236.
Organisms: Rattus norvegicus
Natural substrates and products: [pyruvate dehydrogenase (lipoamide)]-phosphate + H2O -> ?
Substrates and products: [pyruvate dehydrogenase (lipoamide)]-phosphate + H2O => [pyruvate dehydrogenase (lipoamide)] + phosphate
Metals and ions: Ca2+
Localisation: mitochondrion; extramitochondrial
Source tissue: adipose; epididymis

Kerbey, A.L.; Randle, P.J.; Cooper, R.H.; Whitehouse, S.; Pask, H.T.; Denton, R.M. Regulation of pyruvate dehydrogenase in rat heart. Mechanism of regulation of proportions of dephosphorylated and phosphorylated enzyme by oxidation of fatty acids and ketone bodies and of effects of diabetes: role of coenzyme A, acetyl-coenzyme A and reduced and oxidized nicotinamide-adenine dinucleotide (1976), Biochem. J., 154, 327-348.
Organisms: Rattus norvegicus
Natural substrates and products: [pyruvate dehydrogenase (lipoamide)]-phosphate + H2O -> ?
Substrates and products: [pyruvate dehydrogenase (lipoamide)]-phosphate + H2O => [pyruvate dehydrogenase (lipoamide)] + phosphate
Localisation: mitochondrion
Source tissue: heart

Schuster, S.M.; Olson, M.S. The regulation of pyruvate dehydrogenase in isolated beef heart mitochondria (1974), J. Biol. Chem., 249, 7159-7165.
Organisms: Bos taurus
Natural substrates and products: [pyruvate dehydrogenase (lipoamide)]-phosphate + H2O -> ?
Substrates and products: [pyruvate dehydrogenase (lipoamide)]-phosphate + H2O => [pyruvate dehydrogenase (lipoamide)] + phosphate
Localisation: mitochondrion
Source tissue: heart

Pettit, F.H.; Roche, T.E.; Reed, L.J. Function of Calcium ions in pyruvate dehydrogenase phosphatase activity (1972), Biochem. Biophys. Res. Commun., 49, 563-571.
Organisms: Bos taurus
Natural substrates and products: [pyruvate dehydrogenase (lipoamide)]-phosphate + H2O -> ?
Substrates and products: [pyruvate dehydrogenase (lipoamide)]-phosphate + H2O => [pyruvate dehydrogenase (lipoamide)] + phosphate (presence of EGTA or Ca2+ and transacetylase)
Metals and ions: Ca2+ (required to bind the phosphatase to the transacetylase); Mg2+ (required)
Inhibitors (-): EGTA (inhibits binding of the phosphatase to transacetylase)
KM: 0.029 mM for [Pyruvate dehydrogenase (lipoamide)]-phosphate (presence of Ca2+ and transacetylase); 0.058 mM for [Pyruvate dehydrogenase (lipoamide)]-phosphate (presence of EGTA and transacetylase)
Localisation: mitochondrion
Source tissue: heart; kidney
Molecular weight: 100000 Da

Yan, J.; Lawson, J.E.; Reed, L.J. Role of the regulatory subunit of bovine pyruvate dehydrogenase phosphatase (1996), Proc. Natl. Acad. Sci. USA, 93, 4953-4956.
Organisms: Bos taurus
Natural substrates and products: [pyruvate dehydrogenase (lipoamide)]-phosphate + H2O -> ?
Substrates and products: RRAS(P)VA -> ?; RRAT(P)VA + H2O -> RRATVA + phosphate; [pyruvate dehydrogenase (lipoamide)]-phosphate + H2O => [pyruvate dehydrogenase (lipoamide)] + phosphate
Metals and ions: Ca2+; Mg2+ (dependent); Mg2+ (Km: 0.0018 mM)
Activators (+): spermine
KM: 0.018 mM for RRAT(P)VA (with PDPc, a member of the protein phosphatase 2C family); 0.053 mM for RRAS(P)VA (with PDPc, a member of the protein phosphatase 2C family)
Localisation: mitochondrion
Source tissue: kidney

Huang, B.; Gudi, R.; Wu, P.; Harris, R.A.; Hamilton, J.; Popov, K.M. Isoenzymes of pyruvate dehydrogenase phosphatase. DNA-derived amino acid sequences, expression, and regulation (1998), J. Biol. Chem., 273, 17680-17688.
Organisms: Rattus norvegicus
Protein: Pdp1 (O88483)
Natural substrates and products: [pyruvate dehydrogenase (lipoamide)]-phosphate + H2O -> ?
Substrates and products: [pyruvate dehydrogenase (lipoamide)]-phosphate + H2O => [pyruvate dehydrogenase (lipoamide)] + phosphate
Metals and ions: Ca2+ (subunit pyruvate dehydrogenase phosphatase 1 regulated by); Mg2+ (sensivity of subunit pyruvate dehydrogenase phosphatase 1 10fold higher than of pyruvate dehydrogenase phosphatase 2); Mg2+ (Km: 0.7 mM for pyruvate dehydrogenase phosphatase 1, Km: 17.4 mM for pyruvate dehydrogenase phosphatase 2); Mn2+ (Km: 1.7 mM)
Activators (+): spermine (pyruvate dehydrogenase phosphatase 2 sensitive to)
Localisation: mitochondrion
Source tissue: heart; liver; muscle (skeletal)
Cloning: expression in Escherichia coli

Chen, G.; Wang, L.; Liu, S.; Chuang, C.; Roche, T.E. Activated function of the pyruvate dehydrogenase phosphatase through Ca2+-facilitated binding to the inner lipoyl domain of the dihydrolipoyl acetyltransferase (1996), J. Biol. Chem., 271, 28064-28070.
Organisms: Bos taurus
Natural substrates and products: [pyruvate dehydrogenase (lipoamide)]-phosphate + H2O -> ?
Substrates and products: [pyruvate dehydrogenase (lipoamide)]-phosphate + H2O => [pyruvate dehydrogenase (lipoamide)] + phosphate
Metals and ions: Ca2+ (aiding the association of PDP with dihydrolipoyl acetyltransferase); Mg2+
Inhibitors (-): EGTA
Localisation: mitochondrion
Source tissue: heart

Simonot, C.; Lerme, F.; Louisot, P.; Gateau-Roesch, O. Sub-mitochondrial localization of the catalytic subunit of pyruvate dehydrogenase phosphatase (1997), FEBS Lett., 401, 158-162.
Organisms: Mus musculus
Natural substrates and products: [pyruvate dehydrogenase (lipoamide)]-phosphate + H2O -> ?
Substrates and products: [pyruvate dehydrogenase (lipoamide)]-phosphate + H2O => [pyruvate dehydrogenase (lipoamide)] + phosphate
Localisation: mitochondrial inner membrane (inner surface of the inner membrane); mitochondrion
Source tissue: liver
Subunits: x * 80000, SDS-PAGE and immunoblotting, function unknown; SDS-PAGE and immunoblotting, PDPc protein
Molecular weight: 80000 Da (x * 80000, SDS-PAGE and immunoblotting, function unknown)

Lawson, J.E.; Niu, X.D.; Browning, K.S.; Trong, H.L.; Yan, J.; Reed, L.J. Molecular cloning and expression of the catalytic subunit of bovine pyruvate dehydrogenase phosphatase and sequence similarity with protein phosphatase 2C (1993), Biochemistry, 32, 8987-8993.
Organisms: Bos taurus
Natural substrates and products: [pyruvate dehydrogenase (lipoamide)]-phosphate + H2O -> ?
Substrates and products: [pyruvate dehydrogenase (lipoamide)]-phosphate + H2O => [pyruvate dehydrogenase (lipoamide)] + phosphate
Metals and ions: Ca2+; Mg2+ (dependent)
Source tissue: kidney
Subunits: x * 50000, SDS-PAGE and immunoblotting, rPDPc; x * 52625, calculated after PCR, subcloning and sequencing; x * 45000, immunoblotting, truncated recombinant PDPc
Molecular weight: 45000 Da (x * 45000, immunoblotting, truncated recombinant PDPc); 50000 Da (x * 50000, SDS-PAGE and immunoblotting, rPDPc); 52625 Da (x * 52625, calculated after PCR, subcloning and sequencing)
Cloning: expression in Escherichia coli

Cockburn, B.N.; Coore, H.G. Starvation reduces pyruvate dehydrogenase phosphate phosphatase activity in rat kidney (1995), Mol. Cell. Biochem., 149-150, 131-136.
Organisms: Rattus norvegicus
Natural substrates and products: [pyruvate dehydrogenase (lipoamide)]-phosphate + H2O -> ?
Substrates and products: [pyruvate dehydrogenase (lipoamide)]-phosphate + H2O => [pyruvate dehydrogenase (lipoamide)] + phosphate
Metals and ions: Ca2+; Mg2+ (starvation of rats requires doubled Mg2+ concentration)
Activators (+): Insulin
Localisation: mitochondrion
Source tissue: kidney

Bak, C.I.; Huh, J.W.; Hong, S.; Song, B.J. Noncompetitive, Ca(2+)-independent inhibition of pyruvate dehydrogenase phosphatase by fluphenazine (1999), Biochem. Mol. Biol. Int., 47, 1029-1037.
Organisms: Bos taurus
Natural substrates and products: [pyruvate dehydrogenase (lipoamide)]-phosphate + H2O -> ?
Substrates and products: [pyruvate dehydrogenase (lipoamide)]-phosphate + H2O => [pyruvate dehydrogenase (lipoamide)] + phosphate
Metals and ions: Ca2+ (cannot overcome inhibition by calmodulin antagonists)
Inhibitors (-): chlorpromazine; fluphenazine; thioridazine; triflupromazine
Localisation: mitochondrion
Source tissue: kidney
Subunits: dimer (1 * 90000 + 1 * 50000, SDS-PAGE)
Molecular weight: 50000 Da (1 * 90000 + 1 * 50000, SDS-PAGE); 90000 Da (1 * 90000 + 1 * 50000, SDS-PAGE)
Storage: 4°C

Galasko, G.T.F.; Abe, S.; Lilley, K.; Zhang, C.; Larner, J. Circulating factors and insulin resistance. II. The action of the novel myo-inositol cyclic 1,2-inositol phosphate phosphoglycan insulin antagonist from human plasma in regulating pyruvate dehydrogenase phosphatase (1996), J. Clin. Endocrinol., 81, 1051-1057.
Organisms: Bos taurus
Natural substrates and products: [pyruvate dehydrogenase (lipoamide)]-phosphate + H2O -> ?
Substrates and products: [pyruvate dehydrogenase (lipoamide)]-phosphate + H2O => [pyruvate dehydrogenase (lipoamide)] + phosphate
Metals and ions: Mg2+
Activators (+): spermine
Inhibitors (-): myo-inositol cyclic 1,2-inositol phosphate phosphoglycan (from human plasma, antagonist of insulin, inhibits Mg2+ and spermine stimulation)
Source tissue: heart

Ito, M.; Kobashi, H.; Naito, E.; Saijo, T.; Takeda, E.; Huq, A.H.M.M.; Kuroda, Y. Decrease of pyruvate dehydrogenase phosphatase activity in patients with congenital lactic acidemia (1992), Clin. Chim. Acta, 209, 1-7.
Organisms: Homo sapiens
Natural substrates and products: [pyruvate dehydrogenase (lipoamide)]-phosphate + H2O -> ?
Substrates and products: [pyruvate dehydrogenase (lipoamide)]-phosphate + H2O => [pyruvate dehydrogenase (lipoamide)] + phosphate
Metals and ions: Ca2+; Mg2+ (dependent)
Localisation: mitochondrion
Source tissue: skin fibroblast (patients with congenital lactic acidemia)

Lawson, J.E.; Park, S.H.; Mattison, A.R.; Yan, J.; Reed, L.J. Cloning, expression, and properties of the regulatory subunit of bovine pyruvate dehydrogenase phosphatase (1997), J. Biol. Chem., 272, 31625-31629.
Organisms: Bos taurus
Natural substrates and products: [pyruvate dehydrogenase (lipoamide)]-phosphate + H2O -> ?
Substrates and products: [pyruvate dehydrogenase (lipoamide)]-phosphate + H2O => [pyruvate dehydrogenase (lipoamide)] + phosphate
Metals and ions: Mg2+
Activators (+): spermine
Localisation: mitochondrion
Molecular weight: 95660 Da (calculated after cloning, PCR and sequencing); 95800 Da (matrix-assisted laser desorption-ionization mass spectrometry)
Cloning: expression in Escherichia coli

Song, H.; Thissen, J.; Komuniecki, R. Novel regulation of pyruvate dehydrogenase phosphatase activity from mitochondria of the parasitic nematode, Ascaris suum (1991), Mol. Biochem. Parasitol., 48, 101-104.
Organisms: Ascaris suum
Natural substrates and products: [pyruvate dehydrogenase (lipoamide)]-phosphate + H2O -> ?
Substrates and products: [pyruvate dehydrogenase (lipoamide)]-phosphate + H2O => [pyruvate dehydrogenase (lipoamide)] + phosphate
Metals and ions: Mg2+ (Km: 3 mM); Mg2+ (dependent)
Activators (+): malate
Localisation: mitochondrion
Molecular weight: 150000 Da (estimated native molecular weight)
Purification: partially, over 1000fold

Roche, T.E.; Baker, J.C.; Yan, X.; Hiromasa, Y.; Gong, X.; Peng, T.; Dong, J.; Turkan, A.; Kasten, S.A. Distinct regulatory properties of pyruvate dehydrogenase kinase and phosphatase isoforms (2001), Prog. Nucleic Acid Res. Mol. Biol., 70, 33-75.
Organisms: Mammalia
Protein: two isoforms
Reaction and mechanism: [pyruvate dehydrogenase (acetyl-transferring)] phosphate + H2O = [pyruvate dehydrogenase (acetyl-transferring)] + phosphate (overview on mechanism and regulation of enzyme)
Cofactors: FAD (noncovalently bound to PDP1r)
Metals and ions: Ca2+ (activation, overview); Mg2+ (two molecules per active site of each isoform, regulation of enzyme activity via effector-altered sensitivities to Mg2+-level)
Source tissue: adipose tissue (PDP2, probably target for insulin activation); brain (PDP1); heart (PDP1); kidney (PDP1); liver (PDP1, PDP2); skeletal muscle (PDP1)
Subunits: heterodimer (isoform PDP1, composed of catalytic subunit PDP1c and regulatory subunit PDP1r of 96000 Da, overview)